Ortholog: alpha-1,2-mannosyltransferase
KEGG ortholog K13669
Symbol: pimE
EC: 2.4.1.-

## Reactions catalysed
- beta-D-Mannosylphosphodecaprenol + Triacylated phosphatidyl-myo-inositol tetramannoside <=> Decaprenol phosphate + Triacylated phosphatidyl-myo-inositol pentamannoside (R11997)
- beta-D-Mannosylphosphodecaprenol + Tetraacylated phosphatidyl-myo-inositol tetramannoside <=> Decaprenol phosphate + Tetraacylated phosphatidyl-myo-inositol pentamannoside (R11998)

## Pathways
- Lipoarabinomannan (LAM) biosynthesis (map00571)
- Metabolic pathways (map01100)

## Functional classification
- KEGG Orthology (KO) > Brite Hierarchies > Protein families: metabolism > Glycosyltransferases
- Glycosyltransferases > GPI-anchor biosynthesis > Phosphatidylinositol mannoside
- Glycosyltransferase reactions [br08203.html] > Mannosyltransferase reactions

## Genes in model organisms
- Mycobacterium tuberculosis H37Rv: pimE

## Cross-references
- CAZy: GT87

## References
- Morita YS et al. PimE is a polyprenol-phosphate-mannose-dependent mannosyltransferase that transfers the fifth mannose of phosphatidylinositol mannoside in mycobacteria. J Biol Chem 281:25143-55 (2006) doi:10.1074/jbc.M604214200
